Organism: Pseudomonas aeruginosa PAO1
Source: PAMDB

Proteins:
(3R)-hydroxymyristoyl-[acyl-carrier-protein] dehydratase (fabZ, PA3645); 3-oxoacyl-[acyl-carrier-protein] synthase 1 (fabB, PA1609); 3-oxoacyl-acyl carrier protein synthase II (fabF2, PA1373); hypothetical protein (PA0098); probable beta-ketoacyl synthase (PA5174); beta-ketoacyl reductase (rhlG, PA3387); probable short-chain dehydrogenase (PA4089); probable short-chain dehydrogenase (PA0182); 3-oxoacyl-[acyl-carrier-protein] reductase (fabG, PA2967); probable short-chain dehydrogenase (PA4389); probable short-chain dehydrogenase (PA4786); Enoyl-[acyl-carrier-protein] reductase [NADH] (fabI, PA1806); 3-hydroxydecanoyl-[acyl-carrier-protein] dehydratase (fabA, PA1610)

Metabolites:
laurate; palmitate; CO2; NADP+; NADPH; H2O; NAD+; NADH; H+

Pathway: palmitate biosynthesis II (bacteria and plants) (PWY-5971)